Enzyme class EC 3.4.2.-: Hydrolases > Acting on peptide bonds (peptidases) > Peptidyl-amino-acid hydrolases

Members:

- EC 3.4.2.1: Transferred entry: 3.4.17.1 (carboxypeptidase A)
- EC 3.4.2.2: Transferred entry: 3.4.17.2 (carboxypeptidase B)
- EC 3.4.2.3: Transferred entry: 3.4.17.4 (Gly-Xaa carboxypeptidase)
